Relations of Homo sapiens (20S)-20-hydroxypregn-4-en-3-one in Recon X, through Pathway Commons
The pairs below are inferred automatically from reactions and complexes. Any citations are for those, not for the pair itself.

(20S)-20-hydroxypregn-4-en-3-one is produced from progesterone [PMID 8486699].